ITIH3 (Homo sapiens): relations recorded in Comparative Toxicogenomics Database
Pathway Commons computed the links between genes from records about chemicals. Many just mean that two genes share a chemical or a treatment in the cited papers.

ITIH3 has its expression controlled by PPARG [PMID 16197558].
ITIH3 has its state changed by CA1 [PMID 23720494, 23896426]; EGF [PMID 1502195, 23896426]; HSPA1B [PMID 16513158, 23896426]; IFNA1 [PMID 16005709, 23896426]; IFNA13 [PMID 16005709, 23896426]; IFNG [PMID 19306086, 23896426]; IL1A [PMID 1502195, 9278552, 23896426]; IL1B [PMID 1502195, 23896426]; IL6 [PMID 16513158, 20471814, 21333594, 23896426]; LEP [PMID 10965932, 23896426]; MCOLN1 [PMID 20864526, 23896426]; MIR182 [PMID 22045813, 23896426]; MIR183 [PMID 22045813, 23896426]; MIR96 [PMID 22045813, 23896426]; NBDY [PMID 23720494, 23896426]; NGB [PMID 19154338, 23896426]; PPCDC [PMID 23720494, 23896426]; PSEN1 [PMID 21239495, 23896426]; SLC11A2 [PMID 19306086, 23896426]; SLC30A1 [PMID 18615482, 23896426]; SLC30A2 [PMID 17065149, 17126599, 17349999, 19494234, 19496757, 23896426]; SLC30A3 [PMID 17349999, 23896426]; SLC30A5 [PMID 17234632, 23896426]; SLC30A8 [PMID 16984975, 23896426]; SLC39A1 [PMID 11301334, 12888280, 14525987, 15322118, 17126599, 23896426 and 1 more].
ITIH3 has its state changed by SLC39A4 [PMID 12801924, 14709598, 15322118, 17126599, 17202136, 23896426]; SLC39A6 [PMID 12839489, 17126599, 18272141, 23896426]; SLC39A8 [PMID 18390834, 23896426]; SLC8A1 [PMID 10329968, 23896426]; TNF [PMID 7532385, 16513158, 19306086, 23896426]; TRPM7 [PMID 23896426, 30770447]; TRPV5 [PMID 23896426, 23968883]; TRPV6 [PMID 21146870, 23896426].
ITIH3 is affected by 2,2',4,4'-Tetrabromodiphenyl ether [PMID 31675489]; 2,3-dimethoxynaphthalene-1,4-dione [PMID 17547211]; 2,4-dibromophenyl 2,4,6-tribromophenyl ether [PMID 31675489]; 3,3',5,5'-tetrabromobisphenol A [PMID 31675489]; CGP 52608 [PMID 28238834]; Delta(9)-tetrahydrocannabinol [PMID 29691375]; Mercury [PMID 17547211]; Resveratrol [PMID 23557933]; Zinc deficiency; aflatoxin B1 [PMID 27153756]; antimony(0) [PMID 17547211]; benzo[a]pyrene [PMID 27901495]; bisphenol A [PMID 31601247]; chromium atom [PMID 17547211]; ciglitazone [PMID 16197558]; cyclosporin A [PMID 20106945, 21632981, 25562108]; dipotassium bis[mu-tartrato(4-)]diantimonate(2-) trihydrate [PMID 17547211]; fulvestrant [PMID 31601247]; nickel atom; perfluorooctanoic acid [PMID 26879310]; potassium dichromate [PMID 17547211, 23608068]; quercetin [PMID 21632981]; sodium arsenite [PMID 16014739, 29301061]; triadimefon [PMID 26705709]; valproic acid [PMID 29154799].
ITIH3 is affected by zoledronic acid [PMID 28871336].
ITIH3 is in a complex with RORA.